SynGO synapse annotation of Cacna1e
GO-CAM causal activity model. Organism: Mus musculus.
Rationale: Serial section analysis of electron microscopic (EM) images in the hippocampus, neocortex, striatum, and amygdala showed that Cav2.3 is preferentially localized postsynaptically in dendritic shafts and spines and, to a lesser extent, in presynaptic compartments. Particles were seen to be diffusely distributed along the plasma membrane of dendrites and the spines without any preference for specialized membrane compartments. Quantitative counting of membrane bound immunoparticles in sections taken from the proximal part of the stratum radiatum (PSR) of CA1 found that 78.2% of particles were in postsynaptic compartments (dendritic shafts and spines) compared to 21.8% in presynaptic compartments. Postsynaptically, 47.7% of the observed particles were in dendritic shafts and 30.5% in the spines Cav2.3 knock-out (KO) mice were used to validate the specificity of immunolabeling.. Experimental description: In this study, 2-3-month-old adult male C57BL/6 mice (n = 10), and age-matched, sex-matched Cav2.3 knock-out (KO) mice (n = 7) and postnatal day 20 rats (n = 2) were used. 25/4/2017 Pim - rats only used in Fig.6 not used for this annotation.

Annotated activities:
1. activity of Cacna1e [electron microscopy, immunodetection assay: PMID 23015445]
   occurs in: postsynaptic membrane (part of striatum) [PMID 23015445]
2. activity of Cacna1e [electron microscopy, immunodetection assay: PMID 23015445]
   occurs in: postsynaptic membrane (part of hippocampal formation) [PMID 23015445]
3. activity of Cacna1e [electron microscopy, immunodetection assay: PMID 23015445]
   occurs in: postsynaptic membrane (part of amygdala) [PMID 23015445]

Gene products: Cacna1e